ADAMTS7
Organism: Homo sapiens
Identifier: Q9UKP4
Protein name: A disintegrin and metalloproteinase with thrombospondin motifs 7

Regulation collected from pathway and interaction resources:
1. AR (Androgen receptor) regulates transcription of ADAMTS7 [HTRIdb; PMID 20610535]
2. hsa-miR-106b targets the mRNA of ADAMTS7 [ncRDeathDB; PMID 22606348]
3. hsa-miR-106b-3p targets the mRNA of ADAMTS7 [ncRDeathDB; PMID 22606348]
4. hsa-miR-124-3p targets the mRNA of ADAMTS7 [ncRDeathDB; PMID 22606348]
5. hsa-miR-124-5p targets the mRNA of ADAMTS7 [ncRDeathDB; PMID 22606348]

Intercellular roles and location: ecm, ecm regulator, extracellular, intracellular, receptor, secreted, secreted enzyme, secreted peptidase